# Saccharopine dehydrogenase [NAD+, L-lysine-forming] (LYS1, YIR034C, UniProt P38998); also called SDH, Lysine--2-oxoglutarate reductase

Organism: Saccharomyces cerevisiae S288C
EC: 1.5.1.7
Location: Cytoplasm
General function: Involved in oxidoreductase activity
Specific function: Catalyzes the NAD(+)-dependent cleavage of saccharopine to L-lysine and 2-oxoglutarate

## Reactions
Saccharopine + NAD + water => NADH + hydron + Oxoglutaric acid + L-Lysine
NAD + water + Saccharopine <=> NADH + Oxoglutaric acid + hydron + L-Lysine

## Pathways
lysine metabolism (PW002420); Lysine biosynthesis (ec00300); Lysine degradation (ec00310)

## Metabolites
Saccharopine; NAD; NADH; Oxoglutaric acid; L-Lysine; NAD(+); NADPH; hydron; water

## Gene Ontology
Function: catalytic activity; oxidoreductase activity
Process: metabolic process; oxidation reduction

## References
PMID 4318475, PMID 14562095, PMID 9169870, PMID 14562106, PMID 6985909, PMID 378997, PMID 418069, PMID 6771291, PMID 6769500, PMID 4287986, PMID 3123231